MNXR129652: aldehyde dehydrogenase (NAD(+))

Reaction: propanoate + H(+) + nicotinamide hypoxanthine dinucleotide = deamido-NAD(+) + propanal + H2O
Mass and charge balanced.
Compounds:
- propanoate (MNXM1094052; chebi:17272), C3H5O2, charge -1, SMILES CCC(=O)[O-]
- H(+) (MNXM1; mnx:PROTON), H, charge 1, SMILES [H+]
- nicotinamide hypoxanthine dinucleotide (MNXM507495; metacycM:CPD0-1117), C21H26N6O15P2, charge -2, SMILES NC(=O)C1=CN([C@@H]2O[C@H](COP(=O)([O-])OP(=O)([O-])OC[C@H]3O[C@@H](N4C=NC5=C4N=CNC5=O)[C@H](O)[C@@H]3O)[C@@H](O)[C@H]2O)C=CC1
- deamido-NAD(+) (MNXM1103300; chebi:58437), C21H24N6O15P2, charge -2, SMILES NC1=NC=NC2=C1N=CN2[C@@H]1O[C@H](COP(=O)([O-])OP(=O)([O-])OC[C@H]2O[C@@H]([N+]3=CC(C(=O)[O-])=CC=C3)[C@H](O)[C@@H]2O)[C@@H](O)[C@H]1O
- propanal (MNXM821; chebi:17153), C3H6O, charge 0, SMILES CCC=O
- H2O (WATER; mnx:WATER), H2O, charge 0, SMILES [H]O[H]
EC numbers: 1.2.1.3 (aldehyde dehydrogenase (NAD(+))); 1.2.1.5 (aldehyde dehydrogenase [NAD(P)(+)])

The same reaction in each source database:
- SABIO-RK 10365: H2O + Deamino-NAD+ + Propanal = H+ + Propanoate + Deamino-NADH
